Pathway figure: CR13626: a novel oral brain penetrant tyrosine kinase inhibitor that reduces tumor growth and prolongs survival in a mouse model of glioblastoma
Paper: CR13626: a novel oral brain penetrant tyrosine kinase inhibitor that reduces tumor growth and prolongs survival in a mouse model of glioblastoma. Chiara Galimberti, et al. Am J Cancer Res. 2021;11(7):3558-3574. PMC8332859, F8
Possible Homo sapiens genes, matched automatically to the figure's text: RET, FYN, KL
Possible Mus musculus genes, matched automatically to the figure's text: Ret, Fyn, Kl

Caption: Proposed mechanisms by which CR13626 could act in GBM. The treatment with CR13626 could act both on endothelial and GBM tumor cells through the inhibition of VEGFR2 and EGFR and the downstream kinase Fyn, leading to a diminished tumor cells proliferation, migration, and counteracting the angiogenesis process. On GBM tumor cells, CR13626 can block the constitutively active form of EGFR receptor (EGFR vIII), which is the most frequent deletion occurring in GBM. Moreover, the inhibition of Yes kinase could contribute to a less invasion phenotype of GBM. By acting on the Lck kinase downstream the activated c-kit receptor, CR13626 could reduce cancer cells stemness and counteract the GBM resistance to TMZ. The inhibition of Fyn and HGK kinases could impair the c-MET receptor signaling pathway and decrease GBM migration and invasion. Finally, CR13626 could counteract one of the EGFR resistance mechanisms by blocking RET kinase.
